# Kufor-Rakeb syndrome
KEGG disease H02207
Also called: Parkinson disease 9
Category: Nervous system disease

Kufor Rakeb syndrome (KRS), also known as Parkinson disease 9 (PARK9), is an autosomal recessive disorder characterized by subacute, juvenile onset, levodopa responsive parkinsonism, pyramidal signs, dementia, and a supranuclear gaze palsy. It has been reported that brain MRI revealed generalized atrophy and putaminal and caudate iron accumulation bilaterally. KRS is due to ATP13A2 gene mutations.

## Genes
- ATP13A2 (ATPase cation transporting 13A2)

## Parent group
- Neurodegeneration with brain iron accumulation

## Classification
- Human diseases in ICD-11 classification > 05 Endocrine, nutritional or metabolic diseases > Metabolic disorders > Disorders of metabolite absorption or transport > 5C64  Disorders of mineral absorption or transport

## Cross-references
- ICD-11: 5C64.10
- MeSH: C537177
- OMIM: 606693

## References
- Schneider SA et al. ATP13A2 mutations (PARK9) cause neurodegeneration with brain iron accumulation. Mov Disord 25:979-84 (2010) doi:10.1002/mds.22947
- Santoro L et al. Novel ATP13A2 (PARK9) homozygous mutation in a family with marked phenotype variability. Neurogenetics 12:33-9 (2011) doi:10.1007/s10048-010-0259-0
- Williams DR et al. Kufor Rakeb disease: autosomal recessive, levodopa-responsive parkinsonism with pyramidal degeneration, supranuclear gaze palsy, and dementia. Mov Disord 20:1264-71 (2005) doi:10.1002/mds.20511
